A compound

Properties
Formula: C6H6N2O3
Exact mass: 154.0378
Mol weight: 154.1234

The compound described above: 3-Imidazole-2-oxopropanoate
KEGG compound C03762

Cross-references
PubChem: 6519
NIKKAJI: J2.748.201E
